Hydrolase
Organism: Homo sapiens
Source: Wang, function

Members (5):
HINT1, INPP5A, INPP5J, PPP2R2A, PPP2R5B